A compound

Properties
Formula: C8H7NO2
Exact mass: 149.0477
Mol weight: 149.15

Reactions
UDP-glucose + this compound <=> UDP + Taxiphyllin (R02709, EC 2.4.1.178)

This compound is 4-Hydroxymandelonitrile.
KEGG compound C00650

Cross-references
PubChem: 3921
ChEBI: 18115
KNApSAcK: C00034140
NIKKAJI: J30.668A
